Cell signaling pathway scheme of metabolic alterations due to Zika virus infection
PMC5713154

Possible Homo sapiens genes, matched automatically to the figure's text: ACE2, CTSA, CPA3, ACE, MME, MAS1, PIKFYVE, PDK1, MTOR
